A lipid-related gene of Arabidopsis thaliana (LIPID MAPS Proteome Database).

Catalytic Activity: D-glucosyl-N-acylsphingosine + H(2)O = D- glucose + N-acylsphingosine.
Function: Non-lysosomal glucosylceramidase that catalyzes the conversion of glucosylceramide to free glucose and ceramide.
Similarity: Belongs to the non-lysosomal glucosylceramidase family.
Subcellular Location: Cell membrane .
GO function: glucosylceramidase activity (IEA)
GO process: glucosylceramide catabolic process (IEA)
GO component: Golgi apparatus (IDA); integral component of membrane (IEA); plasma membrane (IEA)
Domains: Beta-glucosidase, GBA2 type; Beta-glucosidase, GBA2 type, N-terminal; Glucosylceramidase; Six-hairpin glycosidase; Six-hairpin glycosidase-like

The entry described above is AT5G49900, Beta-glucosidase, GBA2 type family protein (Arabidopsis thaliana).